# ACVR2A
Organism: Homo sapiens

Complexes listed under this subunit:
1. INHBA x4, ACVR2A x4 [PDB; PDB:7u5p]
2. ACVR1C_ACVR2A_CFC1: CFC1, ACVR2A, ACVR1C [CellChatDB]
3. ACVR2A x2 [PDB; PDB:5nh3, PDB:3soc, PDB:4asx, PDB:3q4t]
4. ACVL1_ACVR2A: ACVR2A, ACVRL1 [CellChatDB, CellPhoneDB, Cellinker, ICELLNET, KEGG-MEDICUS; PMID 17878607, 22710174, 27481709]
5. ACVR_1C2A_receptor: ACVR2A, ACVR1C [CellChatDB, CellPhoneDB, Cellinker, ICELLNET, KEGG-MEDICUS; PMID 8622651, 22710174, 27481709, 17878607, 8721982]